CD28 (CD28 molecule)
Signalling relations curated in SPIKE. Organism: Homo sapiens.

Upstream: CD86 activates (+) CD28 by physical interaction [Riha 2010, PMID 21487479]
Upstream: CD80 activates (+) CD28 by physical interaction [Riha 2010, PMID 21487479]
Downstream: CD28 activates (+) GRB2 by physical interaction [Takeda 2008, PMID 18829987] [Riha 2010, PMID 21487479]
Interacts with: NSF [PMID 11680900]; CD28 [PMID 3159820]; CD28 [PMID 3159820]; CD80 (IP) [PMID 15610849, 21487479]; CD86 [PMID 11021528, 21487479]; GRB2 (IP) [PMID 9694876, 21487479]; PIK3R2 [PMID 8146197]; PIK3R1 [PMID 8146197]; GRAP2 (Y2H) [PMID 10820259]